Regulon: FabR regulon
Species: Edwardsiella tarda EIB202
Database: RegPrecise 3
Biological process: Fatty acid biosynthesis
Effector: Unsaturated acyl-ACP; Unsaturated acyl-CoA
Regulator family: TetR
Regulator locus tag: ETAE_3474
Regulog: FabR - Enterobacteriales
Regulator type: Transcription factor
Regulation mode: repressor
Size: 4 genes in 4 operons
Method: comparative genomics reconstruction; positions are relative to the first gene's start codon

Regulated operons:
- fabB. Site: GGCGTACAGGTGTACGCT at -92 (score 6.3). Genes: fabB (ETAE_2421): 3-oxoacyl-[acyl-carrier-protein] synthase I.
- fabA. Site: AGCGTACACCTGTTAGCT at -56 (score 6.2). Genes: fabA (ETAE_1264): 3-hydroxydecanoyl-[acyl-carrier-protein] dehydratase.
- lcfH. Site: AGTGCACAGCTGTACGCT at -82 (score 5.5). Genes: lcfH (ETAE_0624): putative long-chain-fatty-acid--CoA ligase.
- hyIII. Site: AGCGTACACGTGTACACT at -139 (score 5.9). Genes: hyIII (ETAE_2937): COG1272: Predicted membrane protein, hemolysin III homolog.
